Caption: Nitrogen is assimilated and distributed via glutamine synthetase (Gln1 and Gln2) and glutamate synthase (Glt1) or anabolic NADP-dependent glutamate dehydrogenase (Gdh1) and Gln1-2 [, ]. Glutaminolysis [] involves NAD-dependent glutamate dehydrogenase (Mgd1). Enzymes are depicted as solid circles with the adjacent bar graphs showing the relative expression levels of the encoding genes in WT (black bar) and Δasd4 mutant strains (red bar) following 3 h and 16 h growth in GMM with 10 mM NH4+ as the sole nitrogen source. Results were normalized against the expression of the β-tubulin gene TUB2. Values are the average of three results from at least two independent biological replicates. Error bars are standard deviation.
Paper: GATA-Dependent Glutaminolysis Drives Appressorium Formation in Magnaporthe oryzae by Suppressing TOR Inhibition of cAMP/PKA Signaling. Margarita Marroquin-Guzman, et al. PLoS Pathog. 2015 Apr;11(4):e1004851. PMC4406744, F2
Pathway figure: GATA-Dependent Glutaminolysis Drives Appressorium Formation in Magnaporthe oryzae by Suppressing TOR Inhibition of cAMP/PKA Signaling
